SynGO synapse annotation of Rab11a
Organism: Rattus norvegicus
Type: Gene Ontology causal activity model
Rationale: Overexpression of dominant negative Rab11 decreases surface GluR1 levels (Fig 2) thereby abolishing potentiation in a LTP paradigm (Fig 1). ---------------- Fig.1: "Rab8 and Rab11 are strictly required for LTP." Overexpression of Rab11dn prevents induction of LTP but does not alter basal synaptic transmission. Fig.2: "Rab8 and Rab11 mediate separate anatomical steps in the synaptic delivery of AMPA receptors" Note: The endosomal element of the annotation was based on author intent; Rab11 is a marker protein of the early endosomal compartment and is a well known regulator of endosomal trafficking.. Experimental description: - Slice cultures: species not stated - Species of overexpressed DN Rab forms are not mentioned in this paper. Authors were contacted ( Jose A. Esteban [[e-mail address]].. 14/12/2017). Author answered: "Dear Pim, Sure. Here you have the information: - Rab4dn: rat - Rab5dn: human - Rab8dn: rat - Rab11dn: rat Best, Jose"
Gene products: Rab11a

Annotated activities:
1. activity of Rab11a [confocal microscopy, field potential recording, over expression analysis: PMID 18045925]
   part of: neurotransmitter receptor transport, endosome to postsynaptic membrane (occurs in glutamatergic synapse (part of hippocampal formation)) [PMID 18045925]

2. activity of Rab11a [confocal microscopy, field potential recording, over expression analysis: PMID 18045925]
   part of: neurotransmitter receptor transport, endosome to postsynaptic membrane (occurs in Schaffer collateral - CA1 synapse) [PMID 18045925]